Intracellular pathway of insulin signaling and proposed impairment by DAG
DAG tales: the multiple faces of diacylglycerol—stereochemistry, metabolism, and signaling. Thomas Oliver Eichmann, et al. Cell Mol Life Sci. 2015;72:3931-3952. PMC4575688, F5

Intracellular pathway of insulin signaling and proposed impairment by DAG. a Insulin binds to insulin receptor that activates IRS. This leads to the activation of PI3K and further downstream signaling which finally triggers the translocation of GLUT4 to the plasma membrane and enables glucose uptake. b sn-1,2 DAG activates novel and conventional PKC isoforms which phosphorylate IRS. This event inhibits downstream effector signaling and GLUT4-dependent glucose uptake. DAG diacylglycerol, GLUT4 glucose transporter 4, IRS insulin receptor substrate, P phosphorylation, PI3K phosphoinositide-3-kinase, PKC protein kinase C

Text mining of the figure suggests these Homo sapiens genes: PIK3R6, PIK3CG, PIK3R3, PIK3CD, PRKCG, PRKCI, PRKCQ, IRS2, SLC38A3, PIK3CB, PRKCH, PRKCZ, IRS4, SLC2A4, PRKCB, PIK3R5, PIK3R4, PIK3CA, IRS1, PRKD3, PRKCA, PRKCD, PRKCE
